Category: Class I
Organism: Homo sapiens
Source: UniProt family, subfamily

Members (4):
- SEPHS2, SIRT1, SIRT2, SIRT3